MNXR149480: ent-Kaur-16-en-19-oate,NADPH:oxygen oxidoreductase (hydroxylating)

Reaction: 6beta,7beta-Dihydroxykaurenoic acid (MNXM11491) + NADP(+) (MNXM5) + H2O (WATER) = 2 H(+) (MNXM1) + ent-7alpha-hydroxykaur-16-en-19-oate (MNXM731920) + O2 (MNXM735438) + NADPH (MNXM738702)
Mass and charge balanced.
Compounds:
- 6beta,7beta-Dihydroxykaurenoic acid (MNXM11491; chebi:29502), C20H30O4, charge 0, SMILES C=C1C[C@]23C[C@H]1CC[C@H]2[C@]1(C)CCC[C@@](C)(C(=O)O)[C@H]1[C@H](O)[C@@H]3O
- NADP(+) (MNXM5; chebi:58349), C21H25N7O17P3, charge -3, SMILES NC(=O)C1=CC=C[N+]([C@@H]2O[C@H](COP(=O)([O-])OP(=O)([O-])OC[C@H]3O[C@@H](N4C=NC5=C4N=CN=C5N)[C@H](OP(=O)([O-])[O-])[C@@H]3O)[C@@H](O)[C@H]2O)=C1
- H2O (WATER; mnx:WATER), H2O, charge 0, SMILES [H]O[H]
- H(+) (MNXM1; mnx:PROTON), H, charge 1, SMILES [H+]
- ent-7alpha-hydroxykaur-16-en-19-oate (MNXM731920; chebi:57298), C20H29O3, charge -1, SMILES C=C1C[C@]23C[C@H]1CC[C@H]2[C@]1(C)CCC[C@@](C)(C(=O)[O-])[C@H]1C[C@@H]3O
- O2 (MNXM735438; chebi:15379), O2, charge 0, SMILES O=O
- NADPH (MNXM738702; chebi:57783), C21H26N7O17P3, charge -4, SMILES NC(=O)C1=CN([C@@H]2O[C@H](COP(=O)([O-])OP(=O)([O-])OC[C@H]3O[C@@H](N4C=NC5=C4N=CN=C5N)[C@H](OP(=O)([O-])[O-])[C@@H]3O)[C@@H](O)[C@H]2O)C=CC1
EC numbers: 1.14.13.79 (Transferred entry: 1.14.14.107)

The same reaction in each source database:
- ModelSEED rxn04170 (ent-Kaur-16-en-19-oate,NADPH:oxygen oxidoreductase (hydroxylating); R06296): NADPH + O2 + H+ + (-)-Kaur-16-en-7beta-ol-19-oic acid = H2O + NADP + 6beta,7beta-Dihydroxykaurenoic acid
